Relations of Homo sapiens EGFR in NCI Pathway Interaction Database, through Pathway Commons
The pairs below are inferred automatically from reactions and complexes. Any citations are for those, not for the pair itself.

EGFR catalyses a step that follows the step catalysed by PIP5K1A [PMID 1374684, 1381348, 2466336, 2833705, 7543144, 7624799 and 131 more]; PIP5K1B [PMID 1374684, 1381348, 2466336, 2833705, 7543144, 7624799 and 134 more]; PIP5K1C [PMID 1374684, 1381348, 2466336, 2833705, 7543144, 7624799 and 134 more]; PITPNA [PMID 10551845, 16244667].